Pathway: thiamine diphosphate biosynthesis
Organism: Synechococcus sp. (strain WH7803)

Class: Cofactor biosynthesis

Member: Phosphomethylpyrimidine synthase, gene thiC (SynWH7803_0190), UniProt A5GI51, EC 4.1.99.17
  5-amino-1-(5-phospho-beta-D-ribosyl)imidazole + S-adenosyl-L-methionine = 4-amino-2-methyl-5-(phosphooxymethyl)pyrimidine + CO + 5'-deoxyadenosine + formate + L-methionine + 3 H(+) [RHEA:24840]
  Cofactors: [4Fe-4S] cluster
  Evidence for the pathway: by sequence model
Member: Thiazole synthase, gene thiG (SynWH7803_0055), UniProt A5GHR6, EC 2.8.1.10
  [ThiS sulfur-carrier protein]-C-terminal-Gly-aminoethanethioate + 2-iminoacetate + 1-deoxy-D-xylulose 5-phosphate = [ThiS sulfur-carrier protein]-C-terminal Gly-Gly + 2-[(2R,5Z)-2-carboxy-4-methylthiazol-5(2H)-ylidene]ethyl phosphate + 2 H2O + H(+) [RHEA:26297]
  Location: Cytoplasm
  Evidence for the pathway: by sequence model

Sub-pathway: thiamine phosphate from 4-amino-2-methyl-5-diphosphomethylpyrimidine and 4-methyl-5-(2-phosphoethyl)-thiazole
Step 1 of 1: Thiamine-phosphate synthase, gene thiE (SynWH7803_1716), UniProt A5GMH7, EC 2.5.1.3
  2-[(2R,5Z)-2-carboxy-4-methylthiazol-5(2H)-ylidene]ethyl phosphate + 4-amino-2-methyl-5-(diphosphooxymethyl)pyrimidine + 2 H(+) = thiamine phosphate + CO2 + diphosphate [RHEA:47844]
  2-(2-carboxy-4-methylthiazol-5-yl)ethyl phosphate + 4-amino-2-methyl-5-(diphosphooxymethyl)pyrimidine + 2 H(+) = thiamine phosphate + CO2 + diphosphate [RHEA:47848]
  4-methyl-5-(2-phosphooxyethyl)-thiazole + 4-amino-2-methyl-5-(diphosphooxymethyl)pyrimidine + H(+) = thiamine phosphate + diphosphate [RHEA:22328]
  Cofactors: Mg(2+)
  Function: Condenses 4-methyl-5-(beta-hydroxyethyl)thiazole monophosphate (THZ-P) and 2-methyl-4-amino-5-hydroxymethyl pyrimidine pyrophosphate (HMP-PP) to form thiamine monophosphate (TMP).
  Evidence for the pathway: by sequence model
